SPRR1A: pathway-derived functional interactions
Reactome functional interaction network. Organism: Homo sapiens.

- SPRR1A is acted on by [catalysis] CASP14.
- SPRR1A is acted on by [expression control] JUN.
- SPRR1A is functionally linked, without direction, to [same complex, shared input] CDSN, CSTA, EVPL, IVL, LCE1A, LCE3D, LORICRIN, PI3, PPL, RPTN, TCHH, TGM1.